IMPA1 (Homo sapiens): relations recorded in Recon X
The pairs below are inferred automatically from reactions and complexes. Any citations are for those, not for the pair itself.

IMPA1 catalyses a step that follows the step catalysed by INPP1 [PMID 1377913, 2906139, 8390685, 9322233, 17068342]; INPP4B [PMID 1377913, 2906139, 7608176, 9295334, 9322233, 17068342]; ISYNA1 [PMID 1377913, 2906139, 9322233, 12941308, 15024000, 17068342]; PLCB3 [PMID 1377913, 1644792, 2167438, 2906139, 7607669, 7612006 and 19 more]; PLCB4 [PMID 1377913, 1644792, 2167438, 2906139, 7607669, 7612006 and 19 more]; PLCD1 [PMID 1377913, 1644792, 2167438, 2906139, 7607669, 7612006 and 19 more]; PLCD3 [PMID 1377913, 1644792, 2167438, 2906139, 7607669, 7612006 and 19 more]; PLCD4 [PMID 1377913, 1644792, 2167438, 2906139, 7607669, 7612006 and 19 more]; PLCE1 [PMID 1377913, 1644792, 2167438, 2906139, 7607669, 7612006 and 19 more]; PLCG1 [PMID 1377913, 1644792, 2167438, 2906139, 7607669, 7612006 and 19 more]; PLCG2 [PMID 1377913, 1644792, 2167438, 2906139, 7607669, 7612006 and 19 more]; PLCH1 [PMID 1377913, 1644792, 2167438, 2906139, 7607669, 7612006 and 19 more]; PLCH2 [PMID 1377913, 1644792, 2167438, 2906139, 7607669, 7612006 and 19 more]; PLCL1 [PMID 1377913, 1644792, 2167438, 2906139, 7607669, 7612006 and 19 more]; PLCXD2 [PMID 1377913, 1644792, 2167438, 2906139, 7607669, 7612006 and 19 more]; PLCZ1 [PMID 1377913, 1644792, 2167438, 2906139, 7607669, 7612006 and 19 more].
IMPA1 catalyses a step that precedes the step catalysed by CDIPT [PMID 1377913, 2425833, 2906139, 8110188, 9322233, 9407135 and 1 more]; FASN [PMID 1313850, 1377913, 1992775, 2906139, 3085711, 7822436 and 3 more]; MIOX [PMID 1377913, 2906139, 9322233, 15504367, 17068342, 18364358]; PLD2 [PMID 1377913, 2906139, 3135804, 9322233]; SLC2A13 [PMID 1377913, 2906139, 9322233, 11500374, 12750891]; SLC5A11 [PMID 1372904, 1377913, 2906139, 7537337, 7789985, 9322233 and 4 more]; SLC5A3 [PMID 1372904, 1377913, 2906139, 7537337, 7789985, 9322233 and 4 more].
IMPA1 controls consumption of 1D-myo-inositol 1-phosphate(2-) [PMID 1377913, 2906139, 9322233]; 1D-myo-inositol 3-phosphate(2-) [PMID 1377913, 2906139, 9322233, 17068342]; 1D-myo-inositol 4-phosphate(2-) [PMID 1377913, 2906139, 9322233, 17068342].
IMPA1 controls production of myo-inositol [PMID 1377913, 2906139, 9322233, 17068342].